Thiosulfate sulfurtransferase PspE (pspE, b1308, UniProt P23857); also called TST, Phage shock protein E

Organism: Escherichia coli K-12 MG1655
EC: 2.8.1.1
Location: Periplasm
General function: Inorganic ion transport and metabolism
Specific function: The phage shock protein (psp) operon (pspABCDE) may play a significant role in the competition for survival under nutrient- or energy-limited conditions. PspE catalyzes the sulfur-transfer reaction from thiosulfate to cyanide, to form sulfite and thiocyanate. Also able to use dithiol (dithiothreitol) as an alternate sulfur acceptor. Also possesses a very low mercaptopyruvate sulfurtransferase activity

Reactions:
Cyanide + Thiosulfate => Thiocyanate + Sulfite + Hydrogen ion

Metabolites:
Cyanide; Hydrogen cyanide; Hydrogen ion; Sulfite; Thiocyanate; Thiosulfate

References:
PMID 11997041, PMID 9097039, PMID 9278503, PMID 1712397, PMID 19088907, PMID 16738553, PMID 18355042, PMID 9868784